Type: protein
Organism: Homo sapiens

Curated causal relations that act on it:
1. ADCYAP1R1 (Pituitary adenylate cyclase-activating polypeptide type I receptor) up-regulates the activity of [this protein] by binding.
  Evidence (PMID 37742189; Homo sapiens, HEK-293A cell; Subtype(s): G15; Source: Martemyanov; Cell line: HEK293T (Martemyanov); % of 1' G protein subtype (GproteinDb merged): 69%): Here, we quantitatively measure the enzymatic activity of GPCRs in living cells and reveal the G protein selectivity of 124 GPCRs with the exact rank order of their G protein preference. Using this information, we establish a classification of GPCRs by functional selectivity, discover the existence of a G12/13-coupled receptor, G15-coupled receptors, and a variety of subclasses for Gi/o-, Gq-, and Gs-coupled receptors, culminating in development of the predictive algorithm of G protein selectivity.
2. ADORA1 (Adenosine receptor A1) up-regulates the activity of [this protein] by binding.
  Evidence (PMID 35302493; Homo sapiens, HEK-293A cell; Subtype(s): G15; Source: Bouvier, Martemyanov; Cell line: HEK293T (Bouvier, Martemyanov); % of 1' G protein subtype (GproteinDb merged): 56%): This study describes the development and validation of a genetically encoded ebBRET-based biosensor platform allowing live-cell mapping of GPCR-G protein coupling preferences covering 12 heterotrimeric G proteins. Profiling of 100 therapeutically relevant human GPCRs resulted in 1500 pathway-specific concentration-response curves and revealed a great diversity of coupling profiles ranging from exquisite selectivity to broad promiscuity.In our dataset, which is the first using unmodified GPCRs and Gα proteins (except for Gs), 29% of the receptors coupled to only one family, whereas others displayed more promiscuity by coupling to 2, 3, or 4 families (36%, 25%, and 10%, respectively).
  Evidence (PMID 37742189; Homo sapiens, HEK-293A cell; Subtype(s): G15; Source: Bouvier, Martemyanov; Cell line: HEK293T (Bouvier, Martemyanov); % of 1' G protein subtype (GproteinDb merged): 56%): Here, we quantitatively measure the enzymatic activity of GPCRs in living cells and reveal the G protein selectivity of 124 GPCRs with the exact rank order of their G protein preference. Using this information, we establish a classification of GPCRs by functional selectivity, discover the existence of a G12/13-coupled receptor, G15-coupled receptors, and a variety of subclasses for Gi/o-, Gq-, and Gs-coupled receptors, culminating in development of the predictive algorithm of G protein selectivity.
3. ADORA2A (Adenosine receptor A2a) up-regulates the activity of [this protein] by binding.
  Evidence (PMID 37742189; Homo sapiens, HEK-293A cell; Subtype(s): G15; Source: Bouvier, Martemyanov; Cell line: HEK293T (Bouvier, Martemyanov); % of 1' G protein subtype (GproteinDb merged): 67%): Here, we quantitatively measure the enzymatic activity of GPCRs in living cells and reveal the G protein selectivity of 124 GPCRs with the exact rank order of their G protein preference. Using this information, we establish a classification of GPCRs by functional selectivity, discover the existence of a G12/13-coupled receptor, G15-coupled receptors, and a variety of subclasses for Gi/o-, Gq-, and Gs-coupled receptors, culminating in development of the predictive algorithm of G protein selectivity.
  Evidence (PMID 35302493; Homo sapiens, HEK-293A cell; Subtype(s): G15; Source: Bouvier, Martemyanov; Cell line: HEK293T (Bouvier, Martemyanov); % of 1' G protein subtype (GproteinDb merged): 67%): This study describes the development and validation of a genetically encoded ebBRET-based biosensor platform allowing live-cell mapping of GPCR-G protein coupling preferences covering 12 heterotrimeric G proteins. Profiling of 100 therapeutically relevant human GPCRs resulted in 1500 pathway-specific concentration-response curves and revealed a great diversity of coupling profiles ranging from exquisite selectivity to broad promiscuity.In our dataset, which is the first using unmodified GPCRs and Gα proteins (except for Gs), 29% of the receptors coupled to only one family, whereas others displayed more promiscuity by coupling to 2, 3, or 4 families (36%, 25%, and 10%, respectively).
4. ADORA2B (Adenosine receptor A2b) up-regulates the activity of [this protein] by binding.
  Evidence (PMID 37742189; Homo sapiens, HEK-293A cell; Subtype(s): G15; Source: Bouvier, Martemyanov; Cell line: HEK293T (Bouvier, Martemyanov); % of 1' G protein subtype (GproteinDb merged): 100%): Here, we quantitatively measure the enzymatic activity of GPCRs in living cells and reveal the G protein selectivity of 124 GPCRs with the exact rank order of their G protein preference. Using this information, we establish a classification of GPCRs by functional selectivity, discover the existence of a G12/13-coupled receptor, G15-coupled receptors, and a variety of subclasses for Gi/o-, Gq-, and Gs-coupled receptors, culminating in development of the predictive algorithm of G protein selectivity.
  Evidence (PMID 35302493; Homo sapiens, HEK-293A cell; Subtype(s): G15; Source: Bouvier, Martemyanov; Cell line: HEK293T (Bouvier, Martemyanov); % of 1' G protein subtype (GproteinDb merged): 100%): This study describes the development and validation of a genetically encoded ebBRET-based biosensor platform allowing live-cell mapping of GPCR-G protein coupling preferences covering 12 heterotrimeric G proteins. Profiling of 100 therapeutically relevant human GPCRs resulted in 1500 pathway-specific concentration-response curves and revealed a great diversity of coupling profiles ranging from exquisite selectivity to broad promiscuity.In our dataset, which is the first using unmodified GPCRs and Gα proteins (except for Gs), 29% of the receptors coupled to only one family, whereas others displayed more promiscuity by coupling to 2, 3, or 4 families (36%, 25%, and 10%, respectively).
5. ADORA3 (Adenosine receptor A3) up-regulates the activity of [this protein] by binding.
  Evidence (PMID 37742189; Homo sapiens, HEK-293A cell; Subtype(s): G15; Source: Bouvier, Martemyanov; Cell line: HEK293T (Bouvier, Martemyanov); % of 1' G protein subtype (GproteinDb merged): 100%): Here, we quantitatively measure the enzymatic activity of GPCRs in living cells and reveal the G protein selectivity of 124 GPCRs with the exact rank order of their G protein preference. Using this information, we establish a classification of GPCRs by functional selectivity, discover the existence of a G12/13-coupled receptor, G15-coupled receptors, and a variety of subclasses for Gi/o-, Gq-, and Gs-coupled receptors, culminating in development of the predictive algorithm of G protein selectivity.
  Evidence (PMID 35302493; Homo sapiens, HEK-293A cell; Subtype(s): G15; Source: Bouvier, Martemyanov; Cell line: HEK293T (Bouvier, Martemyanov); % of 1' G protein subtype (GproteinDb merged): 100%): This study describes the development and validation of a genetically encoded ebBRET-based biosensor platform allowing live-cell mapping of GPCR-G protein coupling preferences covering 12 heterotrimeric G proteins. Profiling of 100 therapeutically relevant human GPCRs resulted in 1500 pathway-specific concentration-response curves and revealed a great diversity of coupling profiles ranging from exquisite selectivity to broad promiscuity.In our dataset, which is the first using unmodified GPCRs and Gα proteins (except for Gs), 29% of the receptors coupled to only one family, whereas others displayed more promiscuity by coupling to 2, 3, or 4 families (36%, 25%, and 10%, respectively).
6. ADRA1A (Alpha-1A adrenergic receptor) up-regulates the activity of [this protein] by binding.
  Evidence (PMID 37742189; Homo sapiens, HEK-293A cell; Subtype(s): G15; Source: Bouvier, Martemyanov; Cell line: HEK293T (Bouvier, Martemyanov); % of 1' G protein subtype (GproteinDb merged): 64%): Here, we quantitatively measure the enzymatic activity of GPCRs in living cells and reveal the G protein selectivity of 124 GPCRs with the exact rank order of their G protein preference. Using this information, we establish a classification of GPCRs by functional selectivity, discover the existence of a G12/13-coupled receptor, G15-coupled receptors, and a variety of subclasses for Gi/o-, Gq-, and Gs-coupled receptors, culminating in development of the predictive algorithm of G protein selectivity.
  Evidence (PMID 35302493; Homo sapiens, HEK-293A cell; Subtype(s): G15; Source: Bouvier, Martemyanov; Cell line: HEK293T (Bouvier, Martemyanov); % of 1' G protein subtype (GproteinDb merged): 64%): This study describes the development and validation of a genetically encoded ebBRET-based biosensor platform allowing live-cell mapping of GPCR-G protein coupling preferences covering 12 heterotrimeric G proteins. Profiling of 100 therapeutically relevant human GPCRs resulted in 1500 pathway-specific concentration-response curves and revealed a great diversity of coupling profiles ranging from exquisite selectivity to broad promiscuity.In our dataset, which is the first using unmodified GPCRs and Gα proteins (except for Gs), 29% of the receptors coupled to only one family, whereas others displayed more promiscuity by coupling to 2, 3, or 4 families (36%, 25%, and 10%, respectively).
7. ADRA1B (Alpha-1B adrenergic receptor) up-regulates the activity of [this protein] by binding.
  Evidence (PMID 37742189; Homo sapiens, HEK-293A cell; Subtype(s): G15; Source: Martemyanov; Cell line: HEK293T (Martemyanov); % of 1' G protein subtype (GproteinDb merged): 100%): Here, we quantitatively measure the enzymatic activity of GPCRs in living cells and reveal the G protein selectivity of 124 GPCRs with the exact rank order of their G protein preference. Using this information, we establish a classification of GPCRs by functional selectivity, discover the existence of a G12/13-coupled receptor, G15-coupled receptors, and a variety of subclasses for Gi/o-, Gq-, and Gs-coupled receptors, culminating in development of the predictive algorithm of G protein selectivity.
8. ADRA1D (Alpha-1D adrenergic receptor) up-regulates the activity of [this protein] by binding.
  Evidence (PMID 37742189; Homo sapiens, HEK-293A cell; Subtype(s): G15; Source: Martemyanov; Cell line: HEK293T (Martemyanov); % of 1' G protein subtype (GproteinDb merged): 25%): Here, we quantitatively measure the enzymatic activity of GPCRs in living cells and reveal the G protein selectivity of 124 GPCRs with the exact rank order of their G protein preference. Using this information, we establish a classification of GPCRs by functional selectivity, discover the existence of a G12/13-coupled receptor, G15-coupled receptors, and a variety of subclasses for Gi/o-, Gq-, and Gs-coupled receptors, culminating in development of the predictive algorithm of G protein selectivity.
9. ADRA2A (Alpha-2A adrenergic receptor) up-regulates the activity of [this protein] by binding.
  Evidence (PMID 35302493; Homo sapiens, HEK-293A cell; Subtype(s): G15; Source: Bouvier; Cell line: HEK293T (Bouvier); % of 1' G protein subtype (GproteinDb merged): 34%): This study describes the development and validation of a genetically encoded ebBRET-based biosensor platform allowing live-cell mapping of GPCR-G protein coupling preferences covering 12 heterotrimeric G proteins. Profiling of 100 therapeutically relevant human GPCRs resulted in 1500 pathway-specific concentration-response curves and revealed a great diversity of coupling profiles ranging from exquisite selectivity to broad promiscuity.In our dataset, which is the first using unmodified GPCRs and Gα proteins (except for Gs), 29% of the receptors coupled to only one family, whereas others displayed more promiscuity by coupling to 2, 3, or 4 families (36%, 25%, and 10%, respectively).
10. ADRA2B (Alpha-2B adrenergic receptor) up-regulates the activity of [this protein] by binding.
  Evidence (PMID 37742189; Homo sapiens, HEK-293A cell; Subtype(s): G15; Source: Bouvier, Martemyanov; Cell line: HEK293T (Bouvier, Martemyanov); % of 1' G protein subtype (GproteinDb merged): 36%): Here, we quantitatively measure the enzymatic activity of GPCRs in living cells and reveal the G protein selectivity of 124 GPCRs with the exact rank order of their G protein preference. Using this information, we establish a classification of GPCRs by functional selectivity, discover the existence of a G12/13-coupled receptor, G15-coupled receptors, and a variety of subclasses for Gi/o-, Gq-, and Gs-coupled receptors, culminating in development of the predictive algorithm of G protein selectivity.
  Evidence (PMID 35302493; Homo sapiens, HEK-293A cell; Subtype(s): G15; Source: Bouvier, Martemyanov; Cell line: HEK293T (Bouvier, Martemyanov); % of 1' G protein subtype (GproteinDb merged): 36%): This study describes the development and validation of a genetically encoded ebBRET-based biosensor platform allowing live-cell mapping of GPCR-G protein coupling preferences covering 12 heterotrimeric G proteins. Profiling of 100 therapeutically relevant human GPCRs resulted in 1500 pathway-specific concentration-response curves and revealed a great diversity of coupling profiles ranging from exquisite selectivity to broad promiscuity.In our dataset, which is the first using unmodified GPCRs and Gα proteins (except for Gs), 29% of the receptors coupled to only one family, whereas others displayed more promiscuity by coupling to 2, 3, or 4 families (36%, 25%, and 10%, respectively).
11. ADRA2C (Alpha-2C adrenergic receptor) up-regulates the activity of [this protein] by binding.
  Evidence (PMID 35302493; Homo sapiens, HEK-293A cell; Subtype(s): G15; Source: Bouvier; Cell line: HEK293T (Bouvier); % of 1' G protein subtype (GproteinDb merged): 28%): This study describes the development and validation of a genetically encoded ebBRET-based biosensor platform allowing live-cell mapping of GPCR-G protein coupling preferences covering 12 heterotrimeric G proteins. Profiling of 100 therapeutically relevant human GPCRs resulted in 1500 pathway-specific concentration-response curves and revealed a great diversity of coupling profiles ranging from exquisite selectivity to broad promiscuity.In our dataset, which is the first using unmodified GPCRs and Gα proteins (except for Gs), 29% of the receptors coupled to only one family, whereas others displayed more promiscuity by coupling to 2, 3, or 4 families (36%, 25%, and 10%, respectively).
12. ADRB1 (Beta-1 adrenergic receptor) up-regulates the activity of [this protein] by binding.
  Evidence (PMID 37742189; Homo sapiens, HEK-293A cell; Subtype(s): G15; Source: Bouvier, Martemyanov; Cell line: HEK293T (Bouvier, Martemyanov); % of 1' G protein subtype (GproteinDb merged): 60%): Here, we quantitatively measure the enzymatic activity of GPCRs in living cells and reveal the G protein selectivity of 124 GPCRs with the exact rank order of their G protein preference. Using this information, we establish a classification of GPCRs by functional selectivity, discover the existence of a G12/13-coupled receptor, G15-coupled receptors, and a variety of subclasses for Gi/o-, Gq-, and Gs-coupled receptors, culminating in development of the predictive algorithm of G protein selectivity.
  Evidence (PMID 35302493; Homo sapiens, HEK-293A cell; Subtype(s): G15; Source: Bouvier, Martemyanov; Cell line: HEK293T (Bouvier, Martemyanov); % of 1' G protein subtype (GproteinDb merged): 60%): This study describes the development and validation of a genetically encoded ebBRET-based biosensor platform allowing live-cell mapping of GPCR-G protein coupling preferences covering 12 heterotrimeric G proteins. Profiling of 100 therapeutically relevant human GPCRs resulted in 1500 pathway-specific concentration-response curves and revealed a great diversity of coupling profiles ranging from exquisite selectivity to broad promiscuity.In our dataset, which is the first using unmodified GPCRs and Gα proteins (except for Gs), 29% of the receptors coupled to only one family, whereas others displayed more promiscuity by coupling to 2, 3, or 4 families (36%, 25%, and 10%, respectively).
13. ADRB2 (Beta-2 adrenergic receptor) up-regulates the activity of [this protein] by binding.
  Evidence (PMID 37742189; Homo sapiens, HEK-293A cell; Subtype(s): G15; Source: Bouvier, Martemyanov, Roth; Cell line: HEK293T (Bouvier, Martemyanov, Roth); % of 1' G protein subtype (GproteinDb merged): 63%): Here, we quantitatively measure the enzymatic activity of GPCRs in living cells and reveal the G protein selectivity of 124 GPCRs with the exact rank order of their G protein preference. Using this information, we establish a classification of GPCRs by functional selectivity, discover the existence of a G12/13-coupled receptor, G15-coupled receptors, and a variety of subclasses for Gi/o-, Gq-, and Gs-coupled receptors, culminating in development of the predictive algorithm of G protein selectivity.
  Evidence (PMID 35302493; Homo sapiens, HEK-293A cell; Subtype(s): G15; Source: Bouvier, Martemyanov, Roth; Cell line: HEK293T (Bouvier, Martemyanov, Roth); % of 1' G protein subtype (GproteinDb merged): 63%): This study describes the development and validation of a genetically encoded ebBRET-based biosensor platform allowing live-cell mapping of GPCR-G protein coupling preferences covering 12 heterotrimeric G proteins. Profiling of 100 therapeutically relevant human GPCRs resulted in 1500 pathway-specific concentration-response curves and revealed a great diversity of coupling profiles ranging from exquisite selectivity to broad promiscuity.In our dataset, which is the first using unmodified GPCRs and Gα proteins (except for Gs), 29% of the receptors coupled to only one family, whereas others displayed more promiscuity by coupling to 2, 3, or 4 families (36%, 25%, and 10%, respectively).
14. ADRB3 (Beta-3 adrenergic receptor) up-regulates the activity of [this protein] by binding.
  Evidence (PMID 37742189; Homo sapiens, HEK-293A cell; Subtype(s): G15; Source: Martemyanov; Cell line: HEK293T (Martemyanov); % of 1' G protein subtype (GproteinDb merged): 18%): Here, we quantitatively measure the enzymatic activity of GPCRs in living cells and reveal the G protein selectivity of 124 GPCRs with the exact rank order of their G protein preference. Using this information, we establish a classification of GPCRs by functional selectivity, discover the existence of a G12/13-coupled receptor, G15-coupled receptors, and a variety of subclasses for Gi/o-, Gq-, and Gs-coupled receptors, culminating in development of the predictive algorithm of G protein selectivity.
15. AGTR1 (Type-1 angiotensin II receptor) up-regulates the activity of [this protein] by binding.
  Evidence (PMID 31160049; Homo sapiens, HEK-293A cell; GPCR-Ga dataset): Here we systematically quantified ligand-induced interactions between 148 GPCRs and all 11 unique G alpha subunit C-termini. For each receptor, we probed chimeric G alpha subunit activation via a transforming growth factor-alpha (TGF alpha) shedding response in HEK293 cells lacking endogenous Gq/11- and G12/13- signaling.   We defined positive coupling if any member of the subfamily scored LogRAi ≥ -1 and negative coupling if all of the members scored LogRAi < -1 (Figure 3A-B). ROC analysis gives AUC = 0.78 (Figure S4A) when considering high-confidence known coupling data and suggested a threshold of LogRAi ≥ -1.0 for defining true couplings.   The score associated to this interaction has a LogRAi ≥ -1.0.
  Evidence (PMID 35302493; Homo sapiens, HEK-293A cell; Subtype(s): G15; Source: Bouvier; Cell line: HEK293T (Bouvier); % of 1' G protein subtype (GproteinDb merged): 92%): This study describes the development and validation of a genetically encoded ebBRET-based biosensor platform allowing live-cell mapping of GPCR-G protein coupling preferences covering 12 heterotrimeric G proteins. Profiling of 100 therapeutically relevant human GPCRs resulted in 1500 pathway-specific concentration-response curves and revealed a great diversity of coupling profiles ranging from exquisite selectivity to broad promiscuity.In our dataset, which is the first using unmodified GPCRs and Gα proteins (except for Gs), 29% of the receptors coupled to only one family, whereas others displayed more promiscuity by coupling to 2, 3, or 4 families (36%, 25%, and 10%, respectively).
16. APLNR (Apelin receptor) up-regulates the activity of [this protein] by binding.
  Evidence (PMID 35302493; Homo sapiens, HEK-293A cell; Subtype(s): G15; Source: Bouvier; Cell line: HEK293T (Bouvier); % of 1' G protein subtype (GproteinDb merged): 32%): This study describes the development and validation of a genetically encoded ebBRET-based biosensor platform allowing live-cell mapping of GPCR-G protein coupling preferences covering 12 heterotrimeric G proteins. Profiling of 100 therapeutically relevant human GPCRs resulted in 1500 pathway-specific concentration-response curves and revealed a great diversity of coupling profiles ranging from exquisite selectivity to broad promiscuity.In our dataset, which is the first using unmodified GPCRs and Gα proteins (except for Gs), 29% of the receptors coupled to only one family, whereas others displayed more promiscuity by coupling to 2, 3, or 4 families (36%, 25%, and 10%, respectively).
17. AVPR1A (Vasopressin V1a receptor) up-regulates the activity of [this protein] by binding.
  Evidence (PMID 37742189; Homo sapiens, HEK-293A cell; Subtype(s): G15; Source: Bouvier, Martemyanov; Cell line: HEK293T (Bouvier, Martemyanov); % of 1' G protein subtype (GproteinDb merged): 50%): Here, we quantitatively measure the enzymatic activity of GPCRs in living cells and reveal the G protein selectivity of 124 GPCRs with the exact rank order of their G protein preference. Using this information, we establish a classification of GPCRs by functional selectivity, discover the existence of a G12/13-coupled receptor, G15-coupled receptors, and a variety of subclasses for Gi/o-, Gq-, and Gs-coupled receptors, culminating in development of the predictive algorithm of G protein selectivity.
  Evidence (PMID 35302493; Homo sapiens, HEK-293A cell; Subtype(s): G15; Source: Bouvier, Martemyanov; Cell line: HEK293T (Bouvier, Martemyanov); % of 1' G protein subtype (GproteinDb merged): 50%): This study describes the development and validation of a genetically encoded ebBRET-based biosensor platform allowing live-cell mapping of GPCR-G protein coupling preferences covering 12 heterotrimeric G proteins. Profiling of 100 therapeutically relevant human GPCRs resulted in 1500 pathway-specific concentration-response curves and revealed a great diversity of coupling profiles ranging from exquisite selectivity to broad promiscuity.In our dataset, which is the first using unmodified GPCRs and Gα proteins (except for Gs), 29% of the receptors coupled to only one family, whereas others displayed more promiscuity by coupling to 2, 3, or 4 families (36%, 25%, and 10%, respectively).
18. AVPR1B (Vasopressin V1b receptor) up-regulates the activity of [this protein] by binding.
  Evidence (PMID 37742189; Homo sapiens, HEK-293A cell; Subtype(s): G15; Source: Martemyanov; Cell line: HEK293T (Martemyanov); % of 1' G protein subtype (GproteinDb merged): 9%): Here, we quantitatively measure the enzymatic activity of GPCRs in living cells and reveal the G protein selectivity of 124 GPCRs with the exact rank order of their G protein preference. Using this information, we establish a classification of GPCRs by functional selectivity, discover the existence of a G12/13-coupled receptor, G15-coupled receptors, and a variety of subclasses for Gi/o-, Gq-, and Gs-coupled receptors, culminating in development of the predictive algorithm of G protein selectivity.
19. AVPR2 (Vasopressin V2 receptor) up-regulates the activity of [this protein] by binding.
  Evidence (PMID 37742189; Homo sapiens, HEK-293A cell; Subtype(s): G15; Source: Bouvier, Martemyanov; Cell line: HEK293T (Bouvier, Martemyanov); % of 1' G protein subtype (GproteinDb merged): 64%): Here, we quantitatively measure the enzymatic activity of GPCRs in living cells and reveal the G protein selectivity of 124 GPCRs with the exact rank order of their G protein preference. Using this information, we establish a classification of GPCRs by functional selectivity, discover the existence of a G12/13-coupled receptor, G15-coupled receptors, and a variety of subclasses for Gi/o-, Gq-, and Gs-coupled receptors, culminating in development of the predictive algorithm of G protein selectivity.
20. BDKRB1 (B1 bradykinin receptor) up-regulates the activity of [this protein] by binding.
  Evidence (PMID 35302493; Homo sapiens, HEK-293A cell; Subtype(s): G15; Source: Bouvier; Cell line: HEK293T (Bouvier); % of 1' G protein subtype (GproteinDb merged): 100%): This study describes the development and validation of a genetically encoded ebBRET-based biosensor platform allowing live-cell mapping of GPCR-G protein coupling preferences covering 12 heterotrimeric G proteins. Profiling of 100 therapeutically relevant human GPCRs resulted in 1500 pathway-specific concentration-response curves and revealed a great diversity of coupling profiles ranging from exquisite selectivity to broad promiscuity.In our dataset, which is the first using unmodified GPCRs and Gα proteins (except for Gs), 29% of the receptors coupled to only one family, whereas others displayed more promiscuity by coupling to 2, 3, or 4 families (36%, 25%, and 10%, respectively).
  Evidence (PMID 31160049; Homo sapiens, HEK-293A cell; GPCR-Ga dataset): Here we systematically quantified ligand-induced interactions between 148 GPCRs and all 11 unique G alpha subunit C-termini. For each receptor, we probed chimeric G alpha subunit activation via a transforming growth factor-alpha (TGF alpha) shedding response in HEK293 cells lacking endogenous Gq/11- and G12/13- signaling.   We defined positive coupling if any member of the subfamily scored LogRAi ≥ -1 and negative coupling if all of the members scored LogRAi < -1 (Figure 3A-B). ROC analysis gives AUC = 0.78 (Figure S4A) when considering high-confidence known coupling data and suggested a threshold of LogRAi ≥ -1.0 for defining true couplings.   The score associated to this interaction has a LogRAi ≥ -1.0.
21. BDKRB2 (B2 bradykinin receptor) up-regulates the activity of [this protein] by binding.
  Evidence (PMID 37742189; Homo sapiens, HEK-293A cell; Subtype(s): G15; Source: Bouvier, Martemyanov; Cell line: HEK293T (Bouvier, Martemyanov); % of 1' G protein subtype (GproteinDb merged): 48%): Here, we quantitatively measure the enzymatic activity of GPCRs in living cells and reveal the G protein selectivity of 124 GPCRs with the exact rank order of their G protein preference. Using this information, we establish a classification of GPCRs by functional selectivity, discover the existence of a G12/13-coupled receptor, G15-coupled receptors, and a variety of subclasses for Gi/o-, Gq-, and Gs-coupled receptors, culminating in development of the predictive algorithm of G protein selectivity.
  Evidence (PMID 35302493; Homo sapiens, HEK-293A cell; Subtype(s): G15; Source: Bouvier, Martemyanov; Cell line: HEK293T (Bouvier, Martemyanov); % of 1' G protein subtype (GproteinDb merged): 48%): This study describes the development and validation of a genetically encoded ebBRET-based biosensor platform allowing live-cell mapping of GPCR-G protein coupling preferences covering 12 heterotrimeric G proteins. Profiling of 100 therapeutically relevant human GPCRs resulted in 1500 pathway-specific concentration-response curves and revealed a great diversity of coupling profiles ranging from exquisite selectivity to broad promiscuity.In our dataset, which is the first using unmodified GPCRs and Gα proteins (except for Gs), 29% of the receptors coupled to only one family, whereas others displayed more promiscuity by coupling to 2, 3, or 4 families (36%, 25%, and 10%, respectively).
  Evidence (PMID 31160049; Homo sapiens, HEK-293A cell; GPCR-Ga dataset): Here we systematically quantified ligand-induced interactions between 148 GPCRs and all 11 unique G alpha subunit C-termini. For each receptor, we probed chimeric G alpha subunit activation via a transforming growth factor-alpha (TGF alpha) shedding response in HEK293 cells lacking endogenous Gq/11- and G12/13- signaling.   We defined positive coupling if any member of the subfamily scored LogRAi ≥ -1 and negative coupling if all of the members scored LogRAi < -1 (Figure 3A-B). ROC analysis gives AUC = 0.78 (Figure S4A) when considering high-confidence known coupling data and suggested a threshold of LogRAi ≥ -1.0 for defining true couplings.   The score associated to this interaction has a LogRAi ≥ -1.0.
22. C5AR1 (C5a anaphylatoxin chemotactic receptor 1) up-regulates the activity of [this protein] by binding.
  Evidence (PMID 35302493; Homo sapiens, HEK-293A cell; Subtype(s): G15; Source: Bouvier; Cell line: HEK293T (Bouvier); % of 1' G protein subtype (GproteinDb merged): 100%): This study describes the development and validation of a genetically encoded ebBRET-based biosensor platform allowing live-cell mapping of GPCR-G protein coupling preferences covering 12 heterotrimeric G proteins. Profiling of 100 therapeutically relevant human GPCRs resulted in 1500 pathway-specific concentration-response curves and revealed a great diversity of coupling profiles ranging from exquisite selectivity to broad promiscuity.In our dataset, which is the first using unmodified GPCRs and Gα proteins (except for Gs), 29% of the receptors coupled to only one family, whereas others displayed more promiscuity by coupling to 2, 3, or 4 families (36%, 25%, and 10%, respectively).
23. CALCR (Calcitonin receptor) up-regulates the activity of [this protein] by binding.
  Evidence (PMID 37742189; Homo sapiens, HEK-293A cell; Subtype(s): G15; Source: Bouvier, Martemyanov; Cell line: HEK293T (Bouvier, Martemyanov); % of 1' G protein subtype (GproteinDb merged): 78%): Here, we quantitatively measure the enzymatic activity of GPCRs in living cells and reveal the G protein selectivity of 124 GPCRs with the exact rank order of their G protein preference. Using this information, we establish a classification of GPCRs by functional selectivity, discover the existence of a G12/13-coupled receptor, G15-coupled receptors, and a variety of subclasses for Gi/o-, Gq-, and Gs-coupled receptors, culminating in development of the predictive algorithm of G protein selectivity.
  Evidence (PMID 35302493; Homo sapiens, HEK-293A cell; Subtype(s): G15; Source: Bouvier, Martemyanov; Cell line: HEK293T (Bouvier, Martemyanov); % of 1' G protein subtype (GproteinDb merged): 78%): This study describes the development and validation of a genetically encoded ebBRET-based biosensor platform allowing live-cell mapping of GPCR-G protein coupling preferences covering 12 heterotrimeric G proteins. Profiling of 100 therapeutically relevant human GPCRs resulted in 1500 pathway-specific concentration-response curves and revealed a great diversity of coupling profiles ranging from exquisite selectivity to broad promiscuity.In our dataset, which is the first using unmodified GPCRs and Gα proteins (except for Gs), 29% of the receptors coupled to only one family, whereas others displayed more promiscuity by coupling to 2, 3, or 4 families (36%, 25%, and 10%, respectively).
24. CALCRL (Calcitonin gene-related peptide type 1 receptor) up-regulates the activity of [this protein] by binding.
  Evidence (PMID 37742189; Homo sapiens, HEK-293A cell; Subtype(s): G15; Source: Martemyanov; Cell line: HEK293T (Martemyanov); % of 1' G protein subtype (GproteinDb merged): 6%): Here, we quantitatively measure the enzymatic activity of GPCRs in living cells and reveal the G protein selectivity of 124 GPCRs with the exact rank order of their G protein preference. Using this information, we establish a classification of GPCRs by functional selectivity, discover the existence of a G12/13-coupled receptor, G15-coupled receptors, and a variety of subclasses for Gi/o-, Gq-, and Gs-coupled receptors, culminating in development of the predictive algorithm of G protein selectivity.
25. CCKAR (Cholecystokinin receptor type A) up-regulates the activity of [this protein] by binding.
  Evidence (PMID 37742189; Homo sapiens, HEK-293A cell; Subtype(s): G15; Source: Bouvier, Martemyanov; Cell line: HEK293T (Bouvier, Martemyanov); % of 1' G protein subtype (GproteinDb merged): 52%): Here, we quantitatively measure the enzymatic activity of GPCRs in living cells and reveal the G protein selectivity of 124 GPCRs with the exact rank order of their G protein preference. Using this information, we establish a classification of GPCRs by functional selectivity, discover the existence of a G12/13-coupled receptor, G15-coupled receptors, and a variety of subclasses for Gi/o-, Gq-, and Gs-coupled receptors, culminating in development of the predictive algorithm of G protein selectivity.
  Evidence (PMID 35302493; Homo sapiens, HEK-293A cell; Subtype(s): G15; Source: Bouvier, Martemyanov; Cell line: HEK293T (Bouvier, Martemyanov); % of 1' G protein subtype (GproteinDb merged): 52%): This study describes the development and validation of a genetically encoded ebBRET-based biosensor platform allowing live-cell mapping of GPCR-G protein coupling preferences covering 12 heterotrimeric G proteins. Profiling of 100 therapeutically relevant human GPCRs resulted in 1500 pathway-specific concentration-response curves and revealed a great diversity of coupling profiles ranging from exquisite selectivity to broad promiscuity.In our dataset, which is the first using unmodified GPCRs and Gα proteins (except for Gs), 29% of the receptors coupled to only one family, whereas others displayed more promiscuity by coupling to 2, 3, or 4 families (36%, 25%, and 10%, respectively).
  Evidence (PMID 31160049; Homo sapiens, HEK-293A cell; GPCR-Ga dataset): Here we systematically quantified ligand-induced interactions between 148 GPCRs and all 11 unique G alpha subunit C-termini. For each receptor, we probed chimeric G alpha subunit activation via a transforming growth factor-alpha (TGF alpha) shedding response in HEK293 cells lacking endogenous Gq/11- and G12/13- signaling.   We defined positive coupling if any member of the subfamily scored LogRAi ≥ -1 and negative coupling if all of the members scored LogRAi < -1 (Figure 3A-B). ROC analysis gives AUC = 0.78 (Figure S4A) when considering high-confidence known coupling data and suggested a threshold of LogRAi ≥ -1.0 for defining true couplings.   The score associated to this interaction has a LogRAi ≥ -1.0.
26. CCKBR (Gastrin/cholecystokinin type B receptor) up-regulates the activity of [this protein] by binding.
  Evidence (PMID 31160049; Homo sapiens, HEK-293A cell; GPCR-Ga dataset): Here we systematically quantified ligand-induced interactions between 148 GPCRs and all 11 unique G alpha subunit C-termini. For each receptor, we probed chimeric G alpha subunit activation via a transforming growth factor-alpha (TGF alpha) shedding response in HEK293 cells lacking endogenous Gq/11- and G12/13- signaling.   We defined positive coupling if any member of the subfamily scored LogRAi ≥ -1 and negative coupling if all of the members scored LogRAi < -1 (Figure 3A-B). ROC analysis gives AUC = 0.78 (Figure S4A) when considering high-confidence known coupling data and suggested a threshold of LogRAi ≥ -1.0 for defining true couplings.   The score associated to this interaction has a LogRAi ≥ -1.0.
  Evidence (PMID 37742189; Homo sapiens, HEK-293A cell; Subtype(s): G15; Source: Martemyanov; Cell line: HEK293T (Martemyanov); % of 1' G protein subtype (GproteinDb merged): 29%): Here, we quantitatively measure the enzymatic activity of GPCRs in living cells and reveal the G protein selectivity of 124 GPCRs with the exact rank order of their G protein preference. Using this information, we establish a classification of GPCRs by functional selectivity, discover the existence of a G12/13-coupled receptor, G15-coupled receptors, and a variety of subclasses for Gi/o-, Gq-, and Gs-coupled receptors, culminating in development of the predictive algorithm of G protein selectivity.
27. CCR5 (C-C chemokine receptor type 5) up-regulates the activity of [this protein] by binding.
  Evidence (PMID 35302493; Homo sapiens, HEK-293A cell; Subtype(s): G15; Source: Bouvier; Cell line: HEK293T (Bouvier); % of 1' G protein subtype (GproteinDb merged): 70%): This study describes the development and validation of a genetically encoded ebBRET-based biosensor platform allowing live-cell mapping of GPCR-G protein coupling preferences covering 12 heterotrimeric G proteins. Profiling of 100 therapeutically relevant human GPCRs resulted in 1500 pathway-specific concentration-response curves and revealed a great diversity of coupling profiles ranging from exquisite selectivity to broad promiscuity.In our dataset, which is the first using unmodified GPCRs and Gα proteins (except for Gs), 29% of the receptors coupled to only one family, whereas others displayed more promiscuity by coupling to 2, 3, or 4 families (36%, 25%, and 10%, respectively).
28. CCR6 (C-C chemokine receptor type 6) up-regulates the activity of [this protein] by binding.
  Evidence (PMID 35302493; Homo sapiens, HEK-293A cell; Subtype(s): G15; Source: Bouvier; Cell line: HEK293T (Bouvier); % of 1' G protein subtype (GproteinDb merged): 95%): This study describes the development and validation of a genetically encoded ebBRET-based biosensor platform allowing live-cell mapping of GPCR-G protein coupling preferences covering 12 heterotrimeric G proteins. Profiling of 100 therapeutically relevant human GPCRs resulted in 1500 pathway-specific concentration-response curves and revealed a great diversity of coupling profiles ranging from exquisite selectivity to broad promiscuity.In our dataset, which is the first using unmodified GPCRs and Gα proteins (except for Gs), 29% of the receptors coupled to only one family, whereas others displayed more promiscuity by coupling to 2, 3, or 4 families (36%, 25%, and 10%, respectively).
29. CHRM1 (Muscarinic acetylcholine receptor M1) up-regulates the activity of [this protein] by binding.
  Evidence (PMID 37742189; Homo sapiens, HEK-293A cell; Subtype(s): G15; Source: Bouvier, Martemyanov; Cell line: HEK293T (Bouvier, Martemyanov); % of 1' G protein subtype (GproteinDb merged): 77%): Here, we quantitatively measure the enzymatic activity of GPCRs in living cells and reveal the G protein selectivity of 124 GPCRs with the exact rank order of their G protein preference. Using this information, we establish a classification of GPCRs by functional selectivity, discover the existence of a G12/13-coupled receptor, G15-coupled receptors, and a variety of subclasses for Gi/o-, Gq-, and Gs-coupled receptors, culminating in development of the predictive algorithm of G protein selectivity.
  Evidence (PMID 35302493; Homo sapiens, HEK-293A cell; Subtype(s): G15; Source: Bouvier, Martemyanov; Cell line: HEK293T (Bouvier, Martemyanov); % of 1' G protein subtype (GproteinDb merged): 77%): This study describes the development and validation of a genetically encoded ebBRET-based biosensor platform allowing live-cell mapping of GPCR-G protein coupling preferences covering 12 heterotrimeric G proteins. Profiling of 100 therapeutically relevant human GPCRs resulted in 1500 pathway-specific concentration-response curves and revealed a great diversity of coupling profiles ranging from exquisite selectivity to broad promiscuity.In our dataset, which is the first using unmodified GPCRs and Gα proteins (except for Gs), 29% of the receptors coupled to only one family, whereas others displayed more promiscuity by coupling to 2, 3, or 4 families (36%, 25%, and 10%, respectively).
30. CHRM2 (Muscarinic acetylcholine receptor M2) up-regulates the activity of [this protein] by binding.
  Evidence (PMID 35302493; Homo sapiens, HEK-293A cell; Subtype(s): G15; Source: Bouvier, Martemyanov; Cell line: HEK293T (Bouvier, Martemyanov); % of 1' G protein subtype (GproteinDb merged): 44%): This study describes the development and validation of a genetically encoded ebBRET-based biosensor platform allowing live-cell mapping of GPCR-G protein coupling preferences covering 12 heterotrimeric G proteins. Profiling of 100 therapeutically relevant human GPCRs resulted in 1500 pathway-specific concentration-response curves and revealed a great diversity of coupling profiles ranging from exquisite selectivity to broad promiscuity.In our dataset, which is the first using unmodified GPCRs and Gα proteins (except for Gs), 29% of the receptors coupled to only one family, whereas others displayed more promiscuity by coupling to 2, 3, or 4 families (36%, 25%, and 10%, respectively).
  Evidence (PMID 37742189; Homo sapiens, HEK-293A cell; Subtype(s): G15; Source: Bouvier, Martemyanov; Cell line: HEK293T (Bouvier, Martemyanov); % of 1' G protein subtype (GproteinDb merged): 44%): Here, we quantitatively measure the enzymatic activity of GPCRs in living cells and reveal the G protein selectivity of 124 GPCRs with the exact rank order of their G protein preference. Using this information, we establish a classification of GPCRs by functional selectivity, discover the existence of a G12/13-coupled receptor, G15-coupled receptors, and a variety of subclasses for Gi/o-, Gq-, and Gs-coupled receptors, culminating in development of the predictive algorithm of G protein selectivity.

Regulated entity: GNA15 (part 1 of 4)
Identifier: P30679
Protein name: Guanine nucleotide-binding protein subunit alpha-15